FGFBP1 (fibroblast growth factor binding protein 1)
Signalling relations curated in SPIKE. Organism: Homo sapiens.

- Upstream: HIC1 regulates (effect not stated) FGFBP1 by transcription regulation [Briones 2006, PMID 16690027]
- Interacts with: FIBP (IP) [PMID 16713569]; FGF1 (IP) [PMID 16713569]; HSPG2 (IP) [PMID 16713569]; UBQLN4 (IP) [PMID 16713569]; FGF2 (IP) [PMID 16257968, 16713569]